SEED subsystem: RuvABC plus a hypothetical

RuvABC is well-studied. The description from Wikipedia is as follows:

RuvABC is a complex of three proteins that mediate branch migration and resolve the Holliday junction created during recombination repair.

RuvA and RuvB bind to the four strand DNA structure formed in the Holliday junction intermediate, and migrate the strands through each other, using a putative spooling mechanism. The binding of the RuvC protein to the RuvAB complex is thought to cleave the DNA strands, thereby resolving the Holliday junction.

The structure of the complex has been variously elucidated through X-ray crystallography and EM data, and suggest that the complex consists of either one or two RuvA tetramers, with charge lined grooves through which the incoming DNA is channelled. The structure also showed the presence of so-called 'acidic pins' in the centre of the tetramer, which serve to separate the DNA duplexes.

The RuvB proteins are thought to form hexameric rings on the exit points of the newly formed DNA duplexes, and it is proposed that they 'spool' the emerging DNA through the RuvA tetramer.

RuvC is the resolvase, which cleaves the Holliday junction. It is thought to bind either on the open, DNA exposed face of a single RuvA tetramer, or to replace one of the two tetramers. Binding is proposed to be mediated by an unstructured loop on RuvC, which becomes structured on binding RuvA. RuvC can be bound to the complex in either orientation, therefore resolving Holliday junctions in either a horizontal or vertical manner.
======================

This subsystem is more about the other gene that often clusters with ruvABC. The gene is often annotated as "Concerved hypothetical protein yebC". However, this name for the gene actually is used to describe a number of distinct functions (in my opinion), so I have elected to use instead

FIG000859: hypothetical protein

This is simply a name for a functional role that I do not yet understand. However, I am deeply
convinced that there is some relationship between the role of this gene and RuvABC. Hence, I
think that the gene is probably related to recombination.

There are two things to note about this subsystem:

1. The functional role "FIG000859: hypothetical protein"
is deeply related to RuvABC based on chromosomal clustering evidence.

2. RuvC is missing in many entries

The variant codes are as follows:

1 => the hypothetical is present with all three Ruv genes
2 => the hypothetical is present with at least 2 of the Ruv genes

Either RuvC is not essential, or there is a substitute that I have not yet been able to identify.

=======================

The following short extract is from

Holliday Junction Processing in Bacteria: Insights from the Evolutionary Conservation of RuvABC, RecG, and RusA

Gary J. Sharples, Stuart M. Ingleston, and Robert G. Lloyd

Journal of Bacteriology, September 1999, p. 5543-5550, Vol. 181, No. 18

CONSERVATION OF RUVABC IN BACTERIA

"Genes encoding homologs of RuvA and RuvB are widespread in bacteria, whereas homologs of RuvC are less common (Fig. 3). The ruvA and ruvB genes are often found together in an operon, sometimes including ruvC upstream, although there are cases, such as in Synechocystis, where the three ruv genes are scattered around the genome in separate operons. RuvC is absent from the completed genomes of Mycoplasma genitalium, Mycoplasma pneumoniae, Bacillus subtilis, and Borrelia burgdorferi and has yet to be found in Enterococcus, Streptococcus, and Clostridium spp. (Fig. 3). A phylogenetic tree based on 16S rRNA sequences shows that Mycoplasma, Streptococcus, Enterococcus, Clostridium, and Bacillus spp. define a branch of the tree that seems to lack RuvC (Fig. 4). The absence of RuvC from B. burgdorferi is puzzling, especially as it is present in the related spirochete Treponema pallidum. As some of these genomes contain the Holliday junction resolvase RusA (Fig. 3), they could be using this enzyme instead. However, several organisms have neither RuvC nor RusA, suggesting the existence of an alternative Holliday junction resolvase whose nature has yet to be described. It would seem incongruous to have the enzymes to move Holliday junctions (RuvAB) but lack the means to resolve them."
=============================

The conjecture we mentioned was arrived at earlier in the following paper:


Nucleic Acids Res. 2004; 32(8): 2353–2361.
Published online 2004 April 30. doi: 10.1093/nar/gkh555.


Identification and functional analysis of ‘hypothetical’ genes expressed in Haemophilus influenzae
Eugene Kolker, Kira S. Makarova, Svetlana Shabalina,1 Alex F. Picone, Samuel Purvine, Ted Holzman, Tim Cherny, David Armbruster,2 Robert S. Munson, Jr, Grigory Kolesov, Dmitrij Frishman, and Michael Y. Galperin1


"Likewise, the structures of HI0315 (YebC) homologs from Aquifex aeolicus (43) and E.coli failed to suggest the function for this protein, encoded in every bacterium except Buchnera. Nevertheless, the conserved association of the yebC gene with ruvABC genes, encoding three subunits of the Holliday junction resolvasome, coupled with the universal presence of this gene in all bacteria (except Buchnera) leave little doubt that HI0315 protein is somehow involved in the same process. Since the yebC gene appears to be non-essential in H.influenzae (Table 1S), it could encode an auxiliary component of the resolvasome that plays a role in DNA replication or, less likely, DNA transcription."